Calu (MGI:MGI:1097158)
GO-CAM causal activity model. Organism: Mus musculus.

Annotated activities:
- Calu has calcium ion binding [PMID 9806833]
Other statements:
- Calu (located in endoplasmic reticulum) [PMID 9218460]